EC 1.1.1.175: D-xylose 1-dehydrogenase (BRENDA)
Reaction: D-xylose + NAD+ = D-xylonolactone + NADH + H+
Class: Oxidoreductases > Acting on the CH-OH group of donors > With NAD+ or NADP+ as acceptor
Synonyms: (NAD)-linked D-xylose dehydrogenase, D-XDH, D-xylose 1-dehydrogenase, D-xylose dehydrogenase, More, NAD+-dependent xylose dehydrogenase, NAD-D-xylose dehydrogenase, XDH, XylB
KEGG pathways: Ascorbate and aldarate metabolism; Pentose and glucuronate interconversions
MetaCyc pathways: D-xylose degradation IV; D-xylose degradation V; L-arabinose degradation III; L-arabinose degradation IV; L-arabinose degradation V

Yamanaka, K.; Gino, M. Purification and properties of D-xylose dehydrogenase in bacteria (1979), Hakko Kogaku Kaishi, 57, 322-331.
Organisms: Pseudomonas sp.
Protein: strains 89B, 90A
Natural substrates and products: D-galactose + NAD+ -> ? + NADH (low activity); D-glucose + NAD+ -> ? + NADH; D-lyxose + NAD+ -> ? + NADH (low activity); D-xylose + NAD+ -> D-xylonolactone + NADH + H+; L-arabinose + NAD+ -> ? + NADH
Cofactors: NAD+
KM: 0.35 mM for NAD+ (strain 89B); 0.39 mM for NAD+ (strain 90A); 0.77 mM for D-xylose (strain 90A); 2.9 mM for D-xylose (strain 89B); 5.9 mM for L-arabinose (strain 89B); 30 mM for D-galactose (strain 89B); 100 mM for L-arabinose (strain 90A)
Specific activity: 30.9 µmol/min/mg (strain 89B); 143 µmol/min/mg (strain 90A)
Source tissue: culture condition:D-xylose-grown cell (inducible enzyme synthesis by growth in D-xylose-containing medium)
Molecular weight: 67000 Da (gel filtration)
pH optimum: 9-10
Temperature optimum: 40-55 °C
pH stability: 5.3-9 (stable within, strain 89B); 6-7.5 (stable within, strain 90A)
Purification: to homogeneity, chromatography techniques, isoelectric focusing

Yamanaka, K.; Gino, M.; Kaneda, R. A specific NAD-D-xylose dehydrogenase from Arthrobacter sp. (1977), Agric. Biol. Chem., 41, 1493-1499.
Organisms: Arthrobacter sp., Arthrobacter sp. 588
Natural substrates and products: D-xylose + NAD+ -> D-xylonolactone + NADH + H+ (highly specific for both substrates) [Arthrobacter sp., Arthrobacter sp. 588]
Cofactors: NAD+ (cannot be replaced by NADP+) [Arthrobacter sp.]
KM: 17.4 mM for D-xylose [Arthrobacter sp.]
Specific activity: 24.12 µmol/min/mg [Arthrobacter sp.]
Source tissue: culture condition:D-xylose-grown cell (inducible enzyme synthesis by growth in D-xylose-containing medium) [Arthrobacter sp.]
Molecular weight: 62000 Da (gel filtration) [Arthrobacter sp.]
pH optimum: 10.4 [Arthrobacter sp.]
Temperature optimum: 30-35 °C [Arthrobacter sp.]
pH stability: 6.5-7.8 (stable within, no enzymatic activity) [Arthrobacter sp.]
Thermal stability: 30 °C (stable below) [Arthrobacter sp.]; 50 °C (complete inactivation) [Arthrobacter sp.]
Purification: to homogeneity, chromatography techniques [Arthrobacter sp.]

Dahms, A.S.; Russo, J. D-Xylose dehydrogenase (1982), Methods Enzymol., 89, 226-228.
Organisms: Pseudomonas sp., Pseudomonas sp. MSU-1
Natural substrates and products: D-xylose + NAD+ -> D-xylonolactone + NADH + H+ (highly specific for both substrates) [Pseudomonas sp., Pseudomonas sp. MSU-1]
Cofactors: NAD+ (cannot be replaced by NADP+) [Pseudomonas sp.]
KM: 0.2 mM for NAD+ [Pseudomonas sp.]; 0.5 mM for D-xylose [Pseudomonas sp.]
Specific activity: 60.3 µmol/min/mg [Pseudomonas sp.]
Source tissue: culture condition:D-xylose-grown cell (inducible enzyme synthesis by growth in D-xylose-containing medium) [Pseudomonas sp.]
pH optimum: 8 [Pseudomonas sp.]
Thermal stability: 32 °C (half-life: 2 min) [Pseudomonas sp.]
Stability: thermolabile, stabilizing: substrates or high ionic strength [Pseudomonas sp.]
Storage: frozen, addition of DTT, several weeks [Pseudomonas sp.]
Purification: NAD+-affinity chromatography [Pseudomonas sp.]

Mostad, S.B.; Helming, H.L.; Groom, C.; Glasfeld, A. The stereospecificity of hydrogen transfer to NAD(P)+ catalyzed by lactol dehydrogenases (1997), Biochem. Biophys. Res. Commun., 233, 681-686.
Organisms: Sus scrofa
Protein: porcine
Natural substrates and products: D-xylose + NAD+ -> D-xylonolactone + NADH + H+ (specific hydrogen transfer for pro-R -A site)
Cofactors: NAD+
Source tissue: liver
Purification: partial

Bonete, M.J.; Pire, C.; Llorca, F.I.; Camacho, M.L. Glucose dehydrogenase from the halophilic Archaeon Haloferax mediterranei: Enzyme purification, characterization and N-terminal sequence (1996), FEBS Lett., 383, 227-229.
Organisms: Haloferax mediterranei, Haloferax mediterranei DSM 1411
Protein: gdh (Q977U7) [Haloferax mediterranei, Haloferax mediterranei DSM 1411]
Substrates and products: D-xylose + NAD+ -> ? (79% of the activity with D-glucose and NADP+. The enzyme shows also activity with D-xylose and NAD+ as cofactor, D-glucose (NADP+ or NAD+ as cofactor), D-fucose (cofactor NADP+) and D-galactose (cofactor NADP+)) [Haloferax mediterranei, Haloferax mediterranei DSM 1411]
Inhibitors (-): EDTA (2 mM) [Haloferax mediterranei]
Subunits: dimer (2 * 53000, SDS-PAGE) [Haloferax mediterranei]
Molecular weight: 53000 Da (2 * 53000, SDS-PAGE) [Haloferax mediterranei]; 89000 Da (gel filtration) [Haloferax mediterranei]
Thermal stability: 65 °C (half-life: 56.8 h, in the presence of 3 M NaCl, stability decreases significantly with lower salt concentrations) [Haloferax mediterranei]
Storage: 4°C, stable for several months [Haloferax mediterranei]

Stephens, C.; Christen, B.; Fuchs, T.; Sundaram, V.; Watanabe, K.; Jenal, U. Genetic analysis of a novel pathway for D-xylose metabolism in Caulobacter crescentus (2007), J. Bacteriol., 189, 2181-2185.
Organisms: Caulobacter vibrioides, Caulobacter vibrioides NA1000
Protein: gene xylB, the enzyme is encoded in the xylose-inducible xylXABCD operon [Caulobacter vibrioides, Caulobacter vibrioides NA1000]
Natural substrates and products: D-xylose + NAD+ <=> D-xylono-1,5-lactone + NADH + H+ (the enzyme is involved in the pathway for D-xylose metabolism, overview) [Caulobacter vibrioides, Caulobacter vibrioides NA1000]
Substrates and products: D-xylose + NAD+ <=> D-xylono-1,5-lactone + NADH + H+ (the enzyme strongly prefers D-xylose as a substrate, overview) [Caulobacter vibrioides, Caulobacter vibrioides NA1000]; L-arabinose is a poor substrate [Caulobacter vibrioides, Caulobacter vibrioides NA1000]
Cofactors: NAD+ (dependent on, specific for) [Caulobacter vibrioides]; NADH [Caulobacter vibrioides]
KM: 0.76 mM for D-xylose [Caulobacter vibrioides]
Cloning: gene xylB [Caulobacter vibrioides]
Names used: the enzyme belongs to the short-chain dehydrogenase/reductase family [Caulobacter vibrioides]; NAD+-dependent xylose dehydrogenase [Caulobacter vibrioides]; XDH [Caulobacter vibrioides]

Toivari, M.; Nygard, Y.; Kumpula, E.P.; Vehkomaeki, M.L.; Bencina, M.; Valkonen, M.; Maaheimo, H.; Andberg, M.; Koivula, A.; Ruohonen, L.; Penttilae, M.; Wiebe, M.G. Metabolic engineering of Saccharomyces cerevisiae for bioconversion of D-xylose to D-xylonate (2012), Metab. Eng., 14, 427-436.
Organisms: Caulobacter vibrioides
Protein: xylB (B8H1Z0) (putative)
Natural substrates and products: D-xylose + NAD+ -> D-xylonolactone + NADH + H+
Substrates and products: L-arabinose + NAD+ -> L-arabinono-1,4-lactone + NADH + H+
Cofactors: NAD+
KM: 0.08 mM for D-xylose (25°C, pH 9.0); 0.24 mM for D-xylose (25°C, pH 7.0); 0.26 mM for NAD+ (25°C, pH 6.8); 0.31 mM for NAD+ (25°C, pH 7.0); 0.4 mM for D-xylose (25°C, pH 6.8); 0.46 mM for NAD+ (25°C, pH 9.0); 40 mM for L-arabinose (25°C, pH 9.0); 100 mM for L-arabinose (25°C, pH 7.0); 180 mM for L-arabinose (25°C, pH 6.8)
kcat: 22.3 s-1 for L-arabinose (25°C, pH 6.8); 22.7 s-1 for D-xylose (25°C, pH 9.0); 24.2 s-1 for L-arabinose (25°C, pH 9.0); 25.8 s-1 for NAD+ (25°C, pH 6.8); 26.2 s-1 for D-xylose (25°C, pH 6.8); 29.2 s-1 for L-arabinose (25°C, pH 7.0); 30.3 s-1 for D-xylose (25°C, pH 7.0); 31 s-1 for NAD+ (25°C, pH 9.0); 35.7 s-1 for NAD+ (25°C, pH 7.0)
kcat/KM: 0.12 mM-1 s-1 for L-arabinose (25°C, pH 6.8); 0.28 mM-1 s-1 for L-arabinose (25°C, pH 7.0); 0.6 mM-1 s-1 for L-arabinose (25°C, pH 9.0); 66.7 mM-1 s-1 for D-xylose (25°C, pH 6.8); 66.7 mM-1 s-1 for NAD+ (25°C, pH 9.0); 101.7 mM-1 s-1 for NAD+ (25°C, pH 6.8); 115 mM-1 s-1 for NAD+ (25°C, pH 7.0); 125 mM-1 s-1 for D-xylose (25°C, pH 7.0); 280 mM-1 s-1 for D-xylose (25°C, pH 9.0)
Cloning: expression in Saccharomyces cerevisiae
Application: synthesis (expression of gene xylB in Saccharomyces cerevisiae results in production of 17 g D-xylonate/l at 0.23g/l/h from 23 g D-xylose/l. D-Xylonate accumulates intracellularly to 70 mg/g, xylitol to 18 mg/g. Cells expressing D-xylonolactone lactonase xylC from Caulobacter crescentus with xylB initially produce more extracellular D-xylonate than cells lacking xylC at both pH5.5 and pH3, and sustain higher production at pH3. Cell vitality and viability decreases during D-xylonate production at pH 3.0)

Nygard, Y.; Maaheimo, H.; Mojzita, D.; Toivari, M.; Wiebe, M.; Resnekov, O.; Gustavo Pesce, C.; Ruohonen, L.; Penttilae, M. Single cell and in vivo analyses elucidate the effect of xylC lactonase during production of D-xylonate in Saccharomyces cerevisiae (2014), Metab. Eng., 25, 238-247.
Organisms: Caulobacter vibrioides, Caulobacter vibrioides NA1000
Protein: xylB (B8H1Z0) [Caulobacter vibrioides, Caulobacter vibrioides NA1000]
Natural substrates and products: D-xylose + NAD+ -> D-xylonolactone + NADH + H+ [Caulobacter vibrioides, Caulobacter vibrioides NA1000]
Cofactors: NAD+ [Caulobacter vibrioides]
Variants: both D-xylono-gamma-lactone and D-xylonate are produced when the Caulobacter crescentus gene xylB encoding D-xylose dehydrogenase is expressed in Saccharomyces cerevisiae, with or without co-expressionof xylC (D-xylonolactonase). XylC facilitates rapid opening of the lactone and more D-xylonate is initially produced than in its absence. In vivo [1H]NMR analysis of cell extracts, culture media and intact cells is used for analysis. The lactone and linear forms of D-xylonic acid are produced, accumulated intracellularly, and partially exported within 1560 min after D-xylose provision. Co-expression of xylB and xylC leads to rapid loss of pHluorin fluorescence and loss of vitality during production of D-xylonate. Loss of vitality in the presence of D-xylose is correlated to the extracellular pH, but fluorescence is lost from xylB and xylC expressing cells regardless of the extracellular condition. Method optimization, overview [Caulobacter vibrioides]
pH optimum: 6.8 (assay at) [Caulobacter vibrioides]
Temperature optimum: 30 °C (in vivo assay, cell growth at 30°C) [Caulobacter vibrioides]
Cloning: gene xylB, recombinnat expression in Saccharomyces cerevisiae strain VVT B-67002 [Caulobacter vibrioides]
Names used: D-xylose 1-dehydrogenase [Caulobacter vibrioides]; XylB [Caulobacter vibrioides]

Toivari, M.; Vehkomaeki, M.; Nygard, Y.; Penttilae, M.; Ruohonen, L.; Wiebe, M. Low pH D-xylonate production with Pichia kudriavzevii (2013), Biores. Technol., 133, 555-562.
Organisms: Caulobacter vibrioides, Caulobacter vibrioides NA1000
Protein: xylB (B8H1Z0) [Caulobacter vibrioides, Caulobacter vibrioides NA1000]
Natural substrates and products: D-xylose + NAD+ -> D-xylonolactone + NADH + H+ [Caulobacter vibrioides, Caulobacter vibrioides NA1000]
Cofactors: NAD+ [Caulobacter vibrioides]
Variants: engineering of non-conventional yeast Pichia kudriavzevii strain VTT C-79090T to recombinantly express the D-xylose dehydrogenase coding gene from Caulobacter crescentus. With this single modification the recombinant strain VTT C-79090T produces up to 171 g/l of D-xylonate from 171 g/l D-xylose at a rate of 1.4 g/l/h and a high yield, which is comparable with D-xylonate production by Gluconobacter oxydans or Pseudomonas sp. The productivity of the strain is also remarkably high at low pH, producing 146 g/l D-xylonate at pH 3.0. Comparison to production of D-xylonate from Saccharomyces cerevisiae strain VTT B-67002 expressing the gene from Caulobacter crescentus, overview [Caulobacter vibrioides]
Cloning: gene xylB, recombinnat expression in Pichia kudriavzevii strain VTT C-79090T [Caulobacter vibrioides]
Names used: D-xylose 1-dehydrogenase [Caulobacter vibrioides]; XylB [Caulobacter vibrioides]

Sanchez-Moreno, I.; Benito-Arenas, R.; Montero-Calle, P.; Hermida, C.; Garcia-Junceda, E.; Fernandez-Mayoralas, A. Simple and practical multigram synthesis of D-xylonate using a recombinant xylose dehydrogenase (2019), ACS Omega, 4, 10593-10598 .
Organisms: Caulobacter vibrioides
Natural substrates and products: D-xylose + NAD+ -> D-xylonolactone + NADH + H+
Names used: D-XDH; D-xylose dehydrogenase; XylB

Lee, C.; Jordan, D.; Stoller, J.; Kibblewhite, R.; Wagschal, K. Biochemical characterization of Caulobacter crescentus xylose dehydrogenase (2018), Int. J. Biol. Macromol., 118, 1362-1367 .
Organisms: Caulobacter vibrioides
Natural substrates and products: D-xylono-1,4-lactone + NADH + H+ <=> D-xylose + NAD+; D-xylose + NAD+ <=> D-xylono-1,4-lactone + NADH + H+
Inhibitors (-): NAD+; NADH
Ki: 0.0192 mM for NADH (at pH 7.0 and 25°C); 0.16 mM for NAD+ (at pH 7.0 and 25°C)
KM: 0.0103 mM for NADH (at pH 7.0 and 25°C); 0.043 mM for NAD+ (at pH 7.0 and 25°C); 0.77 mM for D-xylose (at pH 7.0 and 25°C); 75 mM for D-xylono-1,4-lactone (at pH 7.0 and 25°C)
kcat: 1.44 s-1 for D-xylono-1,4-lactone (at pH 7.0 and 25°C); 16.6 s-1 for D-xylose (at pH 7.0 and 25°C)
Cloning: expressed in Escherichia coli BL21-CodonPlus (DE3)-RIPL cells
Purification: HisTrap column chromatography
Names used: XDH; XylB